Mechanistic pathway of aspirin-mediated inhibition of cancer progression
The Anti-Metastatic Role of Aspirin in Cancer: A Systematic Review. Rimsha Kanwal, et al. Int J Mol Sci. 2026 Feb;27(3). PMC12897594, F1

Mechanistic pathway of aspirin-mediated inhibition of cancer progression. Created in BioRender. MARTINOTTI, S. (2026) https://BioRender.com/a8zkwo4 (accessed on 18 November 2025)

Automatic matches of the figure's words to Homo sapiens gene names (unchecked): MT-CO1, CDH1, MTOR
